MNXR157196: Exchange of TyrAla

Reaction: Tyr-Ala [side 1] = Tyr-Ala [side 2]
Mass and charge balanced. Transport between compartments.

The same reaction in each source database:
- BiGG EX_tyrala_e (Exchange of TyrAla): Tyrosyl-Alanine [model boundary] = Tyrosyl-Alanine [extracellular]
